TFIIH
Type: complex
Organism: Homo sapiens
Identifier: SIGNOR-C457
Members: ERCC2, ERCC3, GTF2H1, GTF2H2, GTF2H3, GTF2H2C, GTF2H5, GTF2H4, CAK complex

Curated causal relations that act on it:
1. RAD23B (Lysine-specific demethylase RAD23B) up-regulates the activity of TFIIH (complex) by binding.
  Evidence (PMID 24086043): GG-NER is initiated by the GG-NER specific factor XPC-RAD23B, in some cases with the help of UV-DDB (UV-damaged DNA-binding protein). TC-NER is initiated by RNA polymerase stalled at a lesion with the help of TC-NER specific factors CSA, CSB, and XAB2. Both pathways require the core NER factors to complete the excision process The core NER dual incision reaction has been reconstituted in vitro with purified factors using XPC-RAD23B, TFIIH, XPA, RPA, XPG, and ERCC1-XPF (Aboussekhra et al. 1995; Mu et al. 1995; Araujo et al. 2000). The core NER dual incision reaction has been reconstituted in vitro with purified factors using XPC-RAD23B, TFIIH, XPA, RPA, XPG, and ERCC1-XPF (Aboussekhra et al. 1995; Mu et al. 1995; Araujo et al. 2000). Functional studies revealed that XPC-RAD23B is the initial damage recognition factor in this system, as the presence of XPC-RAD23B is required for assembly of the other core NER factors and progression through the NER pathway both in vitro and in vivo
2. TFIIE (complex: GTF2E1, GTF2E2) up-regulates the activity of TFIIH (complex) by relocalization.
  Evidence (PMID 31064989; Homo sapiens): The heterodimer TFIIE (composed of the TFIIEα and TFIIEβ subunits) seems to play a pivotal role in transcription by directly influencing the transition from initiation to elongation3,4. TFIIE interacts with different factors within the PIC, including Pol II5,6 as well as with DNA immediately upstream of the transcription bubble region7,8. Furthermore, TFIIE seems to influence TFIIH activity9, although it is not clear how this molecular process can occur.
3. CAK complex (complex: CDK7, CCNH, MNAT1) is a component of TFIIH (complex).
  Evidence (PMID 30860024; Homo sapiens): Transcription factor IIH (TFIIH) is a heterodecameric protein complex critical for transcription initiation by RNA polymerase II and nucleotide excision DNA repair. The TFIIH core complex is composed of the seven subunits XPB, XPD, p62, p52, p44, p34, and p8, and is the form of TFIIH active in DNA repair and additionally the CdK activating kinase (CAK) complex, which harbors the kinase activity of CDK7 as well as the Cyclin H and MAT1 subunits
4. ERCC2 (General transcription and DNA repair factor IIH helicase subunit XPD) is a component of TFIIH (complex).
  Evidence (PMID 30860024; Homo sapiens): Transcription factor IIH (TFIIH) is a heterodecameric protein complex critical for transcription initiation by RNA polymerase II and nucleotide excision DNA repair. The TFIIH core complex is composed of the seven subunits XPB, XPD, p62, p52, p44, p34, and p8, and is the form of TFIIH active in DNA repair and additionally the CdK activating kinase (CAK) complex, which harbors the kinase activity of CDK7 as well as the Cyclin H and MAT1 subunits
5. ERCC3 (General transcription and DNA repair factor IIH helicase/translocase subunit XPB) is a component of TFIIH (complex).
  Evidence (PMID 30860024; Homo sapiens): Transcription factor IIH (TFIIH) is a heterodecameric protein complex critical for transcription initiation by RNA polymerase II and nucleotide excision DNA repair. The TFIIH core complex is composed of the seven subunits XPB, XPD, p62, p52, p44, p34, and p8, and is the form of TFIIH active in DNA repair and additionally the CdK activating kinase (CAK) complex, which harbors the kinase activity of CDK7 as well as the Cyclin H and MAT1 subunits
6. GTF2H1 (General transcription factor IIH subunit 1) is a component of TFIIH (complex).
  Evidence (PMID 30860024; Homo sapiens): Transcription factor IIH (TFIIH) is a heterodecameric protein complex critical for transcription initiation by RNA polymerase II and nucleotide excision DNA repair. The TFIIH core complex is composed of the seven subunits XPB, XPD, p62, p52, p44, p34, and p8, and is the form of TFIIH active in DNA repair and additionally the CdK activating kinase (CAK) complex, which harbors the kinase activity of CDK7 as well as the Cyclin H and MAT1 subunits
7. GTF2H2 (General transcription factor IIH subunit 2) is a component of TFIIH (complex).
  Evidence (PMID 30860024; Homo sapiens): Transcription factor IIH (TFIIH) is a heterodecameric protein complex critical for transcription initiation by RNA polymerase II and nucleotide excision DNA repair. The TFIIH core complex is composed of the seven subunits XPB, XPD, p62, p52, p44, p34, and p8, and is the form of TFIIH active in DNA repair and additionally the CdK activating kinase (CAK) complex, which harbors the kinase activity of CDK7 as well as the Cyclin H and MAT1 subunits
8. GTF2H2C (General transcription factor IIH subunit 2-like protein) is a component of TFIIH (complex).
  Evidence (PMID 30860024; Homo sapiens): Transcription factor IIH (TFIIH) is a heterodecameric protein complex critical for transcription initiation by RNA polymerase II and nucleotide excision DNA repair. The TFIIH core complex is composed of the seven subunits XPB, XPD, p62, p52, p44, p34, and p8, and is the form of TFIIH active in DNA repair and additionally the CdK activating kinase (CAK) complex, which harbors the kinase activity of CDK7 as well as the Cyclin H and MAT1 subunits
9. GTF2H3 (General transcription factor IIH subunit 3) is a component of TFIIH (complex).
  Evidence (PMID 30860024; Homo sapiens): Transcription factor IIH (TFIIH) is a heterodecameric protein complex critical for transcription initiation by RNA polymerase II and nucleotide excision DNA repair. The TFIIH core complex is composed of the seven subunits XPB, XPD, p62, p52, p44, p34, and p8, and is the form of TFIIH active in DNA repair and additionally the CdK activating kinase (CAK) complex, which harbors the kinase activity of CDK7 as well as the Cyclin H and MAT1 subunits
10. GTF2H4 (General transcription factor IIH subunit 4) is a component of TFIIH (complex).
  Evidence (PMID 30860024; Homo sapiens): Transcription factor IIH (TFIIH) is a heterodecameric protein complex critical for transcription initiation by RNA polymerase II and nucleotide excision DNA repair. The TFIIH core complex is composed of the seven subunits XPB, XPD, p62, p52, p44, p34, and p8, and is the form of TFIIH active in DNA repair and additionally the CdK activating kinase (CAK) complex, which harbors the kinase activity of CDK7 as well as the Cyclin H and MAT1 subunits
11. GTF2H5 (General transcription factor IIH subunit 5) is a component of TFIIH (complex).
  Evidence (PMID 30860024; Homo sapiens): Transcription factor IIH (TFIIH) is a heterodecameric protein complex critical for transcription initiation by RNA polymerase II and nucleotide excision DNA repair. The TFIIH core complex is composed of the seven subunits XPB, XPD, p62, p52, p44, p34, and p8, and is the form of TFIIH active in DNA repair and additionally the CdK activating kinase (CAK) complex, which harbors the kinase activity of CDK7 as well as the Cyclin H and MAT1 subunits